Sema4f (MGI:MGI:1340055)
GO-CAM causal activity model. Organism: Mus musculus.

Annotated activities:
- Sema4f acts causally upstream of or within retinal ganglion cell axon guidance (occurs in retinal ganglion cell) [PMID 10051670]
- Sema4f acts causally upstream of or within negative regulation of axon extension [PMID 10051670]
- Sema4f has protein binding; input Dlg4 [PMID 11483650]
Other statements:
- Sema4f (located in membrane) [PMID 10051670]
- Sema4f (located in plasma membrane) [PMID 11483650]
- Sema4f (located in postsynaptic membrane) [GO_REF:0000008]
- Sema4f (located in synapse) [GO_REF:0000008]